Pathway figure: Postulated mechanism of BLM-mediated ss and ds cleavage pathways
Paper: Synthesis, characterization and solution structure of tethered oligonucleotides containing an internal 3′-phosphoglycolate, 5′-phosphate gapped lesion. Hans-Dieter Junker, et al. Nucleic Acids Res. 2002 Dec 15;30(24):5497-5508. PMC140059, F1

Caption: Postulated mechanism of BLM-mediated ss and ds cleavage pathways. Pathway A requires O2 over and above the O2 required to generate activated BLM and leads to the generation of a gapped 3′-PG and 5′-P lesion and base-propenal. An intermediate in this pathway is essential for reactivation of BLM so that a second cleavage event leading to ds cleavage can occur without BLM dissociating from the DNA. Pathway B results in nucleic acid base release and a 4′-ketoabasic site lesion in intact DNA.
